Methylphenazonium Methosulfate
Cricetulus griseus, Comparative Toxicogenomics Database, MeSH D008773

Methylphenazonium Methosulfate results in increased activity of protein:
- ODC1 (PMID 1846307)

Effects on cell and tissue processes:
- Methylphenazonium Methosulfate results in increased cell population proliferation, in Epithelial Cells, Cells, Cultured (PMID 1846307)
